ZNF624: innate immunity interactions
Curated in InnateDB. Organism: Homo sapiens.

ZNF22 interacts with ZNF624 (physical association). anti tag coimmunoprecipitation, epithelial cell, embryonic kidney cell line, PMID 26186194